proteasome assembly chaperone 4
KEGG ortholog K11878
Symbol: PSMG4, PAC4

[Functional classification]
  KEGG Orthology (KO) > Brite Hierarchies > Protein families: genetic information processing > Proteasome
  Proteasome > Eukaryotic proteasome > Assembling factors > Assembling chaperones

[Genes in model organisms]
  Homo sapiens (human): PSMG4
  Mus musculus (house mouse): Psmg4
  Drosophila melanogaster (fruit fly): CG13319
  Arabidopsis thaliana (thale cress): AT1G48170
  Rattus norvegicus (rat): Psmg4
  Danio rerio (zebrafish): psmg4
  Oryza sativa japonica (Japanese rice): 4351683

[References]
  Le Tallec B et al. 20S proteasome assembly is orchestrated by two distinct pairs of chaperones in yeast and in mammals. Mol Cell 27:660-74 (2007) PMID:17707236
